SB 203580
Cricetulus griseus, Comparative Toxicogenomics Database, MeSH C093642

SB 203580 results in decreased expression of mRNA:
- HSPA1A, SOD2 (PMID 19291423)

Interactions in context:
- SB 203580 inhibits the reaction [Acrolein results in increased activity of CASP7 protein] (PMID 17196791)
- SB 203580 inhibits the reaction [Acrolein results in increased activity of CASP9 protein] (PMID 17196791)
- SB 203580 inhibits the reaction [Acrolein results in increased cleavage of DFFA protein] (PMID 17196791)
- 2-(2-amino-3-methoxyphenyl)-4H-1-benzopyran-4-one promotes the reaction [SB 203580 inhibits the reaction [Tetradecanoylphorbol Acetate results in increased phosphorylation of EIF4E protein]] (PMID 9545260)
- SB 203580 inhibits the reaction [arsenite results in increased phosphorylation of EIF4E protein] (PMID 9545260)
- SB 203580 inhibits the reaction [IL1B protein results in increased phosphorylation of EIF4E protein] (PMID 9545260)
- SB 203580 inhibits the reaction [Tetradecanoylphorbol Acetate results in increased phosphorylation of EIF4E protein] (PMID 9545260)
- SB 203580 promotes the reaction [2-(2-amino-3-methoxyphenyl)-4H-1-benzopyran-4-one inhibits the reaction [Tetradecanoylphorbol Acetate results in increased phosphorylation of EIF4E protein]] (PMID 9545260)
- SB 203580 affects the localization of and results in decreased activity of HSF1 protein (PMID 19291423)
- SB 203580 inhibits the reaction [arsenite results in increased activity of MAPKAPK2 protein] (PMID 12071973)
- SB 203580 inhibits the reaction [Hydrogen Peroxide results in increased activity of MAPKAPK2 protein] (PMID 12071973)
- SB 203580 inhibits the reaction [Sorbitol results in increased activity of MAPKAPK2 protein] (PMID 12071973)
- SB 203580 results in decreased expression of and results in decreased activity of SOD2 protein (PMID 19291423)
